MNXR174466: Y-G proteinase 2A

Reaction: picornavirus polyprotein fragment = picornavirus polyprotein + H2O
Not balanced or not checked.
Compounds:
- picornavirus polyprotein fragment (MNXM20949; metacycM:Picornavirus-Polyprotein-Fragments)
- picornavirus polyprotein (MNXM96977; metacycM:picornavirus-polyprotein)
- H2O (WATER; mnx:WATER), H2O, charge 0, SMILES [H]O[H]
EC numbers: 3.4.22.29 (picornain 2A)

The same reaction in each source database:
- ModelSEED rxn18125 (Y-G proteinase 2A; 2A protease; 2A proteinase; 3.4.22.29-RXN.c; picornain 2A; picornaviral 2A proteinase; picornavirus endopeptidase 2A; poliovirus protease 2A; poliovirus protease 2Apro; poliovirus proteinase 2A; protease 2A; proteinase 2Apro; rhinovirus protease 2A): H2O + picornavirus-polyprotein = Picornavirus-Polyprotein-Fragments
